Pathway figure: Integrated transcriptomic and metabolomic analysis reveals the regulation mechanism of early bolting and flowering in two cultivars of Angelica sinensis
Paper: Integrated transcriptomic and metabolomic analysis reveals the regulation mechanism of early bolting and flowering in two cultivars of Angelica sinensis. Chenghao Zhu, et al. Heliyon. 2024 Apr 15;10(7). PMC10990851, F12
Possible Homo sapiens genes, matched automatically to the figure's text: ACACA, MCAT, HSD17B8, ELDR, NDUFAB1, CPAT1

Caption: Pathway map of the very-long-chain fatty acid biosynthesis
